Dibenzothiophene degradation in Rhodococcus qingshengii

Class: Sulfur metabolism

Member: Dibenzothiophene-sulfone monooxygenase, gene dszA, UniProt P54995, EC 1.14.14.22
  dibenzothiophene 5,5-dioxide + FMNH2 + NADH + O2 = 2'-hydroxybiphenyl-2-sulfinate + FMN + NAD(+) + H2O + H(+) [RHEA:12312] PMID:9634856
  Location: Cytoplasm
  Function: Catalyzes the second step of the '4S' desulfurization pathway that removes covalently bound sulfur from dibenzothiophene (DBT) without breaking carbon-carbon bonds. Metabolizes DBT-sulfone (DBTO2 or DBT 5,5-dioxide) to an unidentified intermediate (not 2-hydroxybiphenyl (2-HBP)). DszA and DszB together metabolize DBTO2 to 2-HBP (PubMed:7574582, PubMed:7961424). Metabolizes DBTO2 to 2-(2'-hydroxyphenyl)benzene sulphinate (HBPS), also converts BPSo (biphenylenesultone (dibenz[c,e][l,2]oxathiin-6,6-dioxide)) to DHBP (2,2'-dihydroxybiphenyl) and sulfite (PubMed:9308179). The pathway substrate specificity has been augmented using mutagenesis, however no mutations allowed use of alkylated thiophenes (PubMed:11823208). Also acts on 3-methyl DBT sulfone (3-methyl dibenzothiophene 5,5-dioxide) yielding the 3-methylated derivative; mutating Gln-345 alters the product isomer ratio (PubMed:12967013).
  Evidence for the pathway: experimental (PMID:11823208, PMID:7574582, PMID:7961424, PMID:9634856)
Member: 2'-hydroxybiphenyl-2-sulfinate desulfinase, gene dszB, UniProt P54997, EC 3.13.1.3
  2'-hydroxybiphenyl-2-sulfinate + H2O = biphenyl-2-ol + sulfite + H(+) [RHEA:12945] PMID:31545606, PMID:9634856
  Regulation: Inhibited by the end product HBP.
  Location: Cytoplasm
  Function: Catalyzes the third and final step of the '4S' desulfurization pathway that removes covalently bound sulfur from dibenzothiophene (DBT) without breaking carbon-carbon bonds. Oxidizes 2-(2'-hydroxyphenyl)benzene sulphinate (HBPS) to 2-hydroxybiphenyl (HBP) plus sulfite (PubMed:31545606, PubMed:7574582, PubMed:7961424, PubMed:9308179, PubMed:9634856). The rate-limiting step of the '4S' desulfurization pathway (PubMed:31545606, PubMed:9308179). The pathway substrate specificity has been augmented using mutagenesis, however no mutations allowed use of alkylated thiophenes (PubMed:11823208).
  Evidence for the pathway: experimental (PMID:11823208, PMID:7574582, PMID:7961424, PMID:9634856)
Member: Dibenzothiophene monooxygenase, gene dszC, UniProt P54998, EC 1.14.14.21
  dibenzothiophene + 2 FMNH2 + 2 O2 = dibenzothiophene 5,5-dioxide + 2 FMN + 2 H2O + 2 H(+) [RHEA:49072] PMID:8824615, PMID:9634856
  dibenzothiophene + FMNH2 + O2 = dibenzothiophene 5-oxide + FMN + H2O + H(+) [RHEA:49076] PMID:8824615, PMID:9634856
  dibenzothiophene 5-oxide + FMNH2 + O2 = dibenzothiophene 5,5-dioxide + FMN + H2O + H(+) [RHEA:49080] PMID:8824615, PMID:9634856
  Cofactors: FAD, NADH
  Location: Cytoplasm
  Function: Catalyzes the first step of the '4S' desulfurization pathway that removes covalently bound sulfur from dibenzothiophene (DBT) without breaking carbon-carbon bonds. Sulfur dioxygenase which converts DBT to DBT-sulfone (DBTO2 or DBT 5,5-dioxide) in a stepwise manner. In (PubMed:7961424) DBTO (dibenzothiophene-5-oxide) was reported not to be a substrate, in (PubMed:7574582, PubMed:9634856, PubMed:8824615, PubMed:9308179) it is reported to be a substrate (PubMed:7574582, PubMed:7961424, PubMed:8824615, PubMed:9308179, PubMed:9634856). Can also use benzyl sulfide and benzyl sulfoxide as substrates, although benzyl sulfoxide is a poor substrate (PubMed:8824615). The pathway substrate specificity has been augmented using mutagenesis, however no mutations allowed use of alkylated thiophenes (PubMed:11823208).
  Evidence for the pathway: experimental (PMID:11823208, PMID:7574582, PMID:7961424, PMID:9634856)
Member: NADH:FMN oxidoreductase, gene dszD, UniProt O68503, EC 1.5.1.42
  FMNH2 + NAD(+) = FMN + NADH + 2 H(+) [RHEA:21620] PMID:20349330, PMID:9634856
  Location: Cytoplasm
  Evidence for the pathway: experimental (PMID:11823208, PMID:9634856)
